MNXR200190: reaction in the MetaNetX namespace

Reaction: 2 5'-deoxyadenosine (MNXM1103313) + a parallel glycerol trialkyl glycerol tetraether phospholipid (MNXM1563034) + 2 L-methionine (MNXM738804) + Acceptor (MNXM8975) = 2 S-adenosyl-L-methionine (MNXM1363767) + 2 a diether phospholipid (MNXM1562852) + a reduced two electron carrier (MNXM36)
Not balanced or not checked.

The same reaction in each source database:
- MetaCyc RXN-23652: 2 a diether phospholipid + 2 S-adenosyl-L-methionine + a reduced two electron carrier => a parallel glycerol trialkyl glycerol tetraether phospholipid + 2 L-methionine + 2 5'-deoxyadenosine + 2 H+ + an oxidized electron carrier
